Organisms with evidence: Escherichia coli str. K-12 substr. MG1655, Homo sapiens, Saccharomyces cerevisiae S288C, Arabidopsis thaliana, Trypanosoma vivax, Drosophila melanogaster, Rattus norvegicus, Mus musculus
Source: MetaCyc
The source copy stores no step order; order and directions below are inferred from shared metabolites.

Reactions in order:
1. GMP + H2O => guanosine + phosphate (EC 3.1.3.5)
   enzyme: 5'-GMP-nucleotidase, gene not recorded (protein 5'-nucleotidase); activated by Mg2+, Cu2+; inhibited by Cd2+, Pb2+, phosphate, cyclic-GMP (competitive), cyclic-AMP (competitive), adenosine (noncompetitive)
   enzyme: guanosine-5'-phosphate phosphohydrolase [Escherichia coli], encoded by yrfG (b3399); cofactors: Mg2+; located in cytosol
   enzyme: GMP 5'-nucleotidase [Homo sapiens], encoded by NT5C2 (P49902)
   enzyme: 5'-GMP-nucleotidase [Saccharomyces cerevisiae], encoded by PHM8 (YER037W)
2. H+ + H2O + guanosine => ammonium + xanthosine (EC 3.5.4.15)
   enzyme: guanosine deaminase, gene not recorded; inhibited by Zn2+, Cu2+, Cd2+, p-chloromercuribenzoate, Pb2+
3. xanthosine + H2O => D-ribofuranose + xanthine (EC 3.2.2.1)
   enzyme: xanthosine nucleosidase [Escherichia coli], encoded by rihC (b0030); located in cytosol
   enzyme: xanthosine nucleosidase, gene not recorded (protein purine nucleosidase)
   enzyme: xanthosine nucleosidase [Arabidopsis thaliana], encoded by NSH1 (At2g36310); located in cytosol
4. guanosine + H2O => D-ribofuranose + guanine (EC 3.2.2.1)
   enzyme: guanosine deaminase, gene not recorded
   enzyme: guanosine nucleosidase, gene not recorded (protein purine nucleosidase)
   enzyme: guanosine nucleosidase [Trypanosoma vivax], encoded by F311701 (Q9GPQ4)
   follows step 1
5. H+ + H2O + guanine => ammonium + xanthine (EC 3.5.4.3)
   enzyme: guanine deaminase [Escherichia coli], encoded by guaD (b2883); cofactors: Zn2+; inhibited by o-phenanthroline; located in cytosol
   enzyme: guanine deaminase, gene not recorded
   enzyme: guanine deaminase [Drosophila melanogaster], encoded by DhpD (CG18143); inhibited by guanosine, adenine, lumazine, allopurinol, fluoride, p-chloromercuribenzoate, adenosine
   enzyme: guanine deaminase [Homo sapiens], encoded by GDA (Q9Y2T3); cofactors: Zn2+; activated by Mn2+; inhibited by 5-amino-4-imidazolecarboxyamide (competitive), p-hydroxymercuribenzoate (noncompetitive)
   enzyme: guanine deaminase, gene not recorded; inhibited by Zn2+
6. xanthine + NAD+ + H2O <=> urate + NADH + H+ (EC 1.17.1.4)
   enzyme: xanthine dehydrogenase [Arabidopsis thaliana], encoded by XDH1 (At4g34890); inhibited by potassium cyanide, allopurinol, p-hydroxymercuribenzoate
   enzyme: xanthine dehydrogenase [Homo sapiens], encoded by XDH (P47989), XDH
   enzyme: xanthine:NAD+ oxidoreductase, gene not recorded (protein xanthine dehydrogenase subunit); cofactors: Se0, FAD, MoO2-molybdopterin cofactor, Fe3+
   enzyme: xanthine dehydrogenase [Rattus norvegicus], encoded by Xdh (P22985); cofactors: a [2Fe-2S] iron-sulfur cluster, MoO2-molybdopterin cofactor, FAD
   enzyme: xanthine dehydrogenase, gene not recorded; cofactors: FMN, Mo2+
   enzyme: xanthine dehydrogenase [Mus musculus], encoded by Xdh (Q00519)
   enzyme: xanthine dehydrogenase, gene not recorded (protein xanthine dehydrogenase α subunit + xanthine dehydrogenase β subunit + xanthine dehydrogenase γ subunit); cofactors: Se0, FAD, an iron-sulfur cluster, MoO2-molybdopterin cofactor; inhibited by hydrogen cyanide
   enzyme: xanthine dehydrogenase, gene not recorded
   enzyme: xanthine:NAD+ oxidoreductase [Escherichia coli], encoded by xdhA (b2866) + xdhB (b2867) + xdhC (b2868); cofactors: cytidylyl molybdenum cofactor
   follows step 3

Genes (15): yrfG, NT5C2, PHM8, rihC, NSH1, F311701, guaD, DhpD, GDA, XDH1, XDH, Xdh, xdhA, xdhB, xdhC

The pathway described above is: superpathway of guanosine nucleotides degradation (plants)

Identifier: PWY-6595
Pathway class: Guanosine Nucleotide Degradation
Part of: purine nucleotides degradation I (plants)
Sub-pathways: guanosine nucleotides degradation II; guanosine nucleotides degradation I
Linked pathways: urate -> urate conversion to allantoin I
Expected taxonomic range: Embryophyta
